Candidate Homo sapiens genes, from OCR of the figure and alias matching: TRPV4, ATF4, BAX, NEB, NOX4, TNF, NLRP3, VCAM1, CDH5
Candidate Mus musculus genes, from OCR of the figure and alias matching: Trpv4, Atf4, Bax, Neb, Nox4, Tnf, Nlrp3, Cdh5

Caption: Some potential mechanisms related to effects of the cytochrome P450-soluble epoxide hydrolase (CYP450-sEH) pathway. The vascular endothelial cells release EpETrEs onto the vascular smooth muscle cells, leading to vasodilation. Cell stressors including shear stress, inflammation, metabolic stress, and angiotensin, can interrupt this process; they can exacerbate ER stress in endothelial cells, leading to endothelial dysfunction and vessel inflammation [,]. Laminar flow has an anti-inflammatory effect involving PPARg signaling, which is disrupted by shear stress []. Shear stress and angiotensin II increase sEH expression [,]. Inhibition of sEH attenuates ER stress by an unknown mechanism that may involve elevated epoxides and/or decreased diols, which attenuates production of inflammatory cytokines and chemokines, and membrane permeability [,,,,]. By reducing NFkB-dependent TNF signaling [], epoxides may reduce the expression of NOX4, which would generate reactive oxygen species (ROS) in the ER, and reduce the expression of NLRP3 inflammasome components, which would exacerbate inflammation []. The mitochondria can be activated by Ca2+ from the ER, generating ROS that activate the inflammasome. Mitochondrial dysfunction can lead to programmed cell death, which can be exacerbated by Bax expression due to ER stress []. Therefore, the epoxides and/or diols, and sEH inhibitors, may affect cross-talk between the ER, mitochondria and NLRP3 inflammasome, attenuating inflammation, apoptosis, and the effects of oxidative stress [,,]. Abbreviations: EpETrE, epoxyeicosatrienoic acid; DiHETrE, dihydroxyepoxyeicosatrienoic acid; ER, endoplasmic reticulum; SR, sarcoplasmic reticulum; PPARg, peroxisome proliferator-activated receptor gamma; sEH, soluble epoxide hydrolase; NFkB, nuclear factor kappa B; TNF, tumor necrosis factor; TNFR, tumor necrosis factor receptor; NOX4, NADPH oxidase 4; NLRP3, NOD-, LRR- and pyrin domain-containing protein 3; Bax, Bcl-2-associated X protein; LCC, L-type calcium channel; TRPV4, transient receptor potential vanilloid 4; AA, arachidonic acid; DHA, docosahexaenoic acid; RyR, ryanodine receptors; IRE1, inositol-requiring protein-1α; PERK, protein kinase RNA (PKR)-like ER kinase; ATF6, activating transcription factor 6; ATF4, activating transcription factor 4; XBP1, X-Box Binding Protein 1; eIF2α, eukaryotic initiation factor 2α; EpDPE, epoxydocosapentaenoic acid; DiHDPE, dihydroxydocosapentaenoic acid; Erk1/2, extracellular signal-regulated protein kinase 1/2; CHOP, CCAAT-enhancer-binding protein homologous protein; DDIT3, DNA damage inducible transcript 3; COX-2, cyclooxygenase-2; RIPK1, receptor-interacting serine/threonine-protein kinase 1; IKK, IKB kinase; IL-1, interleukin-1; IL-6, interleukin-6; MCP-1, monocyte chemoattractant protein-1; VCAM-1, vascular cell adhesion protein 1; STAT3, signal transducer and activator of transcription 3; AMPK/HO-1, AMP-activated protein kinase/ hemoxygenase-1; VE-cadherin, vascular endothelial -cadherin; MAPK, mitogen-activated protein kinase; ZO-1, zonula occludens-1; ASC, apoptosis-associated speck-like protein containing a CARD; mt, mitochondrial; SOD, superoxide dismutase; CREB, cAMP Response Element-Binding Protein; BDNF, brain derived neurotrophic factor; VDCC, voltage-dependent calcium channels; BKCa, Ca2+-activated K+ channels; KATP, ATP-sensitive potassium channel. Created with BioRender.com.
Paper: Soluble Epoxide Hydrolase and Diabetes Complications. Natasha Z. Anita, et al. Int J Mol Sci. 2022 Jun;23(11):6232. PMC9180978, F3
Pathway figure: Soluble Epoxide Hydrolase and Diabetes Complications
